Complex: Arrb2-Akt-Ppp2ca complex
Organism: Mus musculus
Source: CORUM 5.0

Subunits:
1. Akt1
2. Arrb2
3. Ppp2ca